Caption: Schematic highlighting relative localization of Hippo pathway components, and the relocalization of Hpo and Wts associated with Wts activation.
Paper: Localization of Hippo signalling complexes and Warts activation in vivo. Shuguo Sun, et al. Nat Commun. 2015;6:8402. PMC4598633, F7
Pathway figure: Localization of Hippo signalling complexes and Warts activation in vivo
